6-Hydroxy-3-succinoylpyridine
KEGG compound C19631
Also called: 4-(6-Hydroxypyridin-3-yl)-4-oxobutanoate

## Properties
- Formula: C9H9NO4
- Exact mass: 195.0532
- Mol weight: 195.17

## Reactions
- 6-Hydroxypseudooxynicotine + 2 H2O <=> 6-Hydroxy-3-succinoylpyridine + Methylamine (R09471)
- 6-Hydroxy-3-succinoylpyridine + 2 NADH + 2 H+ + Oxygen <=> 2,5-Dihydroxypyridine + Succinate semialdehyde + 2 NAD+ + H2O (R09472, EC 1.14.13.163)
- 3-Succinoylpyridine + H2O + Acceptor <=> 6-Hydroxy-3-succinoylpyridine + Reduced acceptor (R11179, EC 1.5.99.-)

## Pathways
- Nicotinate and nicotinamide metabolism (map00760)
- Metabolic pathways (map01100)
- Microbial metabolism in diverse environments (map01120)

## Modules
- Nicotine degradation, pyrrolidine pathway, nicotine => succinate semialdehyde (M00811)

## Cross-references
- PubChem: 124490283
- PDB-CCD: 6HY[PDBj]
